Dietary Fats (part 21 of 22)
Rattus norvegicus, Comparative Toxicogenomics Database, MeSH D004041

- Genistein inhibits the reaction [Dietary Fats results in decreased triglyceride homeostasis], in Serum (PMID 27171397)
- Genistein inhibits the reaction [[Dietary Fats results in decreased triglyceride homeostasis] which results in increased abundance of Triglycerides], in Liver (PMID 27171397)
- Genistein inhibits the reaction [[Dietary Fats results in decreased triglyceride homeostasis] which results in increased abundance of Triglycerides], in Serum (PMID 27171397)
- Melatonin inhibits the reaction [[Dietary Fats co-treated with Ethanol] results in decreased triglyceride homeostasis], in Serum (PMID 30372842)
- Melatonin inhibits the reaction [[[Dietary Fats co-treated with Ethanol] results in decreased triglyceride homeostasis] which results in increased abundance of Triglycerides], in Serum (PMID 30372842)
- Metformin inhibits the reaction [[Dietary Fats co-treated with Fructose] results in decreased triglyceride homeostasis], in Blood (PMID 30256492)
- Metformin inhibits the reaction [[[Dietary Fats co-treated with Fructose] results in decreased triglyceride homeostasis] which results in increased abundance of Triglycerides], in Blood (PMID 30256492)
- Metformin inhibits the reaction [Dietary Fats results in decreased triglyceride homeostasis], in Plasma (PMID 27551045)
- Metformin inhibits the reaction [[Dietary Fats results in decreased triglyceride homeostasis] which results in increased abundance of Triglycerides], in Plasma (PMID 27551045)
- Orlistat inhibits the reaction [Dietary Fats results in decreased triglyceride homeostasis], in Serum (PMID 32450208)
- Orlistat inhibits the reaction [[Dietary Fats results in decreased triglyceride homeostasis] which results in increased abundance of Triglycerides], in Serum (PMID 32450208)
- Plant Extracts inhibits the reaction [Dietary Fats results in decreased triglyceride homeostasis], in Serum (PMID 30643537)
- Plant Extracts inhibits the reaction [Dietary Fats results in decreased triglyceride homeostasis], in Liver (PMID 30643537)
- Plant Extracts inhibits the reaction [[Dietary Fats results in decreased triglyceride homeostasis] which results in increased abundance of Triglycerides], in Serum (PMID 30643537)
- Plant Extracts inhibits the reaction [[Dietary Fats results in decreased triglyceride homeostasis] which results in increased abundance of Triglycerides], in Liver (PMID 30643537)
- [Streptozocin co-treated with Dietary Fats] results in decreased triglyceride homeostasis, in Plasma (PMID 28946194)
- [[Streptozocin co-treated with Dietary Fats] results in decreased triglyceride homeostasis] which results in increased abundance of Triglycerides, in Plasma (PMID 28946194)
- Dietary Fats results in decreased triglyceride lipase activity, in Liver (PMID 37648050)
- Phosphocreatine inhibits the reaction [Dietary Fats results in decreased triglyceride lipase activity], in Liver (PMID 37648050)
- 4-(2-methylthiophenyl)-N-(1,2,3,4-tetrahydronaphthalen-1-yl)-1-piperazinehexanamide inhibits the reaction [[[Dietary Fats co-treated with Isoproterenol] affects triglyceride metabolic process] which results in increased abundance of Triglycerides], in Serum (PMID 32329363)
- angelicae sinensis extract inhibits the reaction [[Dietary Fats affects triglyceride metabolic process] which results in increased abundance of Triglycerides], in Liver (PMID 36989710)
- Atorvastatin inhibits the reaction [[[Dietary Fats co-treated with Isoproterenol] affects triglyceride metabolic process] which results in increased abundance of Triglycerides], in Serum (PMID 32329363)
- Atorvastatin inhibits the reaction [[Dietary Fats results in increased triglyceride metabolic process] which results in increased abundance of Triglycerides], in Adipose Tissue, White (PMID 39577827)
- Atorvastatin inhibits the reaction [[[Fructose co-treated with Dietary Fats] affects triglyceride metabolic process] which results in increased abundance of Triglycerides], in Plasma (PMID 32259528)
- Atorvastatin inhibits the reaction [[[Fructose co-treated with Dietary Fats] affects triglyceride metabolic process] which results in increased abundance of Triglycerides], in Kidney (PMID 32259528)
- bisacurone inhibits the reaction [[[Dietary Sugars co-treated with Dietary Fats co-treated with Streptozocin] affects triglyceride metabolic process] which results in increased abundance of Triglycerides], in Plasma (PMID 36510688)
- Caffeine inhibits the reaction [[Dietary Fats affects triglyceride metabolic process] which results in increased abundance of Triglycerides], in Serum (PMID 29249184)
- [Cholecalciferol co-treated with Dietary Fats co-treated with Particulate Matter] affects triglyceride metabolic process, in Serum (PMID 36603807)
- [[Cholecalciferol co-treated with Dietary Fats co-treated with Particulate Matter] affects triglyceride metabolic process] which results in increased abundance of Triglycerides, in Serum (PMID 36603807)
- crocin inhibits the reaction [[[Streptozocin co-treated with Dietary Fats] affects triglyceride metabolic process] which results in increased abundance of Triglycerides], in Blood (PMID 33021114)
- crocin promotes the reaction [Quercetin inhibits the reaction [[[Streptozocin co-treated with Dietary Fats] affects triglyceride metabolic process] which results in increased abundance of Triglycerides]], in Blood (PMID 33021114)
- [dapagliflozin co-treated with Atorvastatin] inhibits the reaction [[[Dietary Fats co-treated with Fructose] affects triglyceride metabolic process] which results in increased abundance of Triglycerides], in Plasma (PMID 34939712)
- [dapagliflozin co-treated with Atorvastatin] inhibits the reaction [[[Fructose co-treated with Dietary Fats] affects triglyceride metabolic process] which results in increased abundance of Triglycerides], in Plasma (PMID 32259528)
- [dapagliflozin co-treated with Atorvastatin] inhibits the reaction [[[Fructose co-treated with Dietary Fats] affects triglyceride metabolic process] which results in increased abundance of Triglycerides], in Liver (PMID 32259528)
- dapagliflozin inhibits the reaction [[[Dietary Fats co-treated with Fructose] affects triglyceride metabolic process] which results in increased abundance of Triglycerides], in Plasma (PMID 34939712)
- dapagliflozin inhibits the reaction [[[Fructose co-treated with Dietary Fats] affects triglyceride metabolic process] which results in increased abundance of Triglycerides], in Kidney (PMID 32259528)
- diaoxinxuekang inhibits the reaction [[Dietary Fats affects triglyceride metabolic process] which results in increased abundance of Triglycerides], in Serum (PMID 37648050)
- Dibutyl Phthalate promotes the reaction [[Dietary Fats affects triglyceride metabolic process] which results in increased abundance of Triglycerides], in Serum (PMID 33508418)
- Dietary Fats affects triglyceride metabolic process, in Serum (PMID 23935743, 25694362, 29249184)
- Dietary Fats affects triglyceride metabolic process, in Liver (PMID 33383043, 36989710, 39536891)
- Dietary Fats affects triglyceride metabolic process, in Plasma (PMID 33596472, 34224971, 35174938)
- [Dietary Fats affects triglyceride metabolic process] which results in increased abundance of Triglycerides, in Serum (PMID 23935743, 25694362, 29249184)
- [Dietary Fats affects triglyceride metabolic process] which results in increased abundance of Triglycerides, in Liver (PMID 33383043, 36989710, 39536891)
- [Dietary Fats affects triglyceride metabolic process] which results in increased abundance of Triglycerides, in Plasma (PMID 33596472, 34224971, 35174938)
- [Dietary Fats co-treated with Cholesterol, Dietary co-treated with cyanoginosin LR] affects triglyceride metabolic process, in Plasma (PMID 34740672)
- [[Dietary Fats co-treated with Cholesterol, Dietary co-treated with cyanoginosin LR] affects triglyceride metabolic process] which results in increased abundance of Triglycerides, in Plasma (PMID 34740672)
- [Dietary Fats co-treated with Diethylhexyl Phthalate] affects triglyceride metabolic process, in Liver (PMID 33166671)
- [Dietary Fats co-treated with Diethylhexyl Phthalate] affects triglyceride metabolic process, in Serum (PMID 33166671)
- [[Dietary Fats co-treated with Diethylhexyl Phthalate] affects triglyceride metabolic process] which results in increased abundance of Triglycerides, in Liver (PMID 33166671)
- [[Dietary Fats co-treated with Diethylhexyl Phthalate] affects triglyceride metabolic process] which results in increased abundance of Triglycerides, in Serum (PMID 33166671)
- [Dietary Fats co-treated with Dust] affects triglyceride metabolic process, in Serum (PMID 34745924)
- [[Dietary Fats co-treated with Dust] affects triglyceride metabolic process] which results in increased abundance of Triglycerides, in Serum (PMID 34745924)
- [Dietary Fats co-treated with Fructose] affects triglyceride metabolic process, in Plasma (PMID 34939712)
- [[Dietary Fats co-treated with Fructose] affects triglyceride metabolic process] which results in increased abundance of Triglycerides, in Plasma (PMID 34939712)
- [Dietary Fats co-treated with Isoproterenol] affects triglyceride metabolic process, in Serum (PMID 32329363)
- [[Dietary Fats co-treated with Isoproterenol] affects triglyceride metabolic process] which results in increased abundance of Triglycerides, in Serum (PMID 32329363)
- [Dietary Fats co-treated with Streptozocin] affects triglyceride metabolic process, in Serum (PMID 36169646)
- [[Dietary Fats co-treated with Streptozocin] affects triglyceride metabolic process] which results in increased abundance of Triglycerides, in Serum (PMID 36169646)
- [Dietary Fats co-treated with Sucrose] affects triglyceride metabolic process, in Serum (PMID 39746502, 39986364)
- [Dietary Fats co-treated with Sucrose] affects triglyceride metabolic process, in Liver (PMID 39746502)
- [[Dietary Fats co-treated with Sucrose] affects triglyceride metabolic process] which results in increased abundance of Triglycerides, in Serum (PMID 39746502, 39986364)
- [[Dietary Fats co-treated with Sucrose] affects triglyceride metabolic process] which results in increased abundance of Triglycerides, in Liver (PMID 39746502)
- Dietary Fats promotes the reaction [[Permethrin affects triglyceride metabolic process] which results in increased abundance of Triglycerides], in Plasma (PMID 34224971)
- Dietary Fats results in increased triglyceride metabolic process, in Serum (PMID 39577827)
- Dietary Fats results in increased triglyceride metabolic process, in Feces (PMID 39577827)
- Dietary Fats results in increased triglyceride metabolic process, in Adipose Tissue, White (PMID 39577827)
- [Dietary Fats results in increased triglyceride metabolic process] which results in increased abundance of Triglycerides, in Serum (PMID 39577827)
- [Dietary Fats results in increased triglyceride metabolic process] which results in increased abundance of Triglycerides, in Feces (PMID 39577827)
- [Dietary Fats results in increased triglyceride metabolic process] which results in increased abundance of Triglycerides, in Adipose Tissue, White (PMID 39577827)
- [Dietary Sugars co-treated with Dietary Fats co-treated with Streptozocin] affects triglyceride metabolic process, in Plasma (PMID 36510688)
- [[Dietary Sugars co-treated with Dietary Fats co-treated with Streptozocin] affects triglyceride metabolic process] which results in increased abundance of Triglycerides, in Plasma (PMID 36510688)
- Dimethyl Fumarate inhibits the reaction [[[Streptozocin co-treated with Dietary Fats] affects triglyceride metabolic process] which results in increased abundance of Triglycerides], in Plasma (PMID 36999408)
- Dimethyl Fumarate inhibits the reaction [[[Streptozocin co-treated with Dietary Fats] affects triglyceride metabolic process] which results in increased abundance of Triglycerides], in Liver (PMID 36999408)
- Diosgenin inhibits the reaction [[Dietary Fats affects triglyceride metabolic process] which results in increased abundance of Triglycerides], in Serum (PMID 33383043, 39536891)
- Diosgenin inhibits the reaction [[Dietary Fats affects triglyceride metabolic process] which results in increased abundance of Triglycerides], in Liver (PMID 33383043, 39536891)
- epigallocatechin gallate analog inhibits the reaction [[Dietary Fats results in increased triglyceride metabolic process] which results in increased abundance of Triglycerides], in Serum (PMID 39577827)
- epigallocatechin gallate analog inhibits the reaction [[Dietary Fats results in increased triglyceride metabolic process] which results in increased abundance of Triglycerides], in Feces (PMID 39577827)
- epigallocatechin gallate analog inhibits the reaction [[Dietary Fats results in increased triglyceride metabolic process] which results in increased abundance of Triglycerides], in Adipose Tissue, White (PMID 39577827)
- [Fructose co-treated with Dietary Fats] affects triglyceride metabolic process, in Plasma (PMID 32259528)
- [Fructose co-treated with Dietary Fats] affects triglyceride metabolic process, in Liver (PMID 32259528)
- [Fructose co-treated with Dietary Fats] affects triglyceride metabolic process, in Kidney (PMID 32259528)
- [[Fructose co-treated with Dietary Fats] affects triglyceride metabolic process] which results in increased abundance of Triglycerides, in Plasma (PMID 32259528)
- [[Fructose co-treated with Dietary Fats] affects triglyceride metabolic process] which results in increased abundance of Triglycerides, in Liver (PMID 32259528)
- [[Fructose co-treated with Dietary Fats] affects triglyceride metabolic process] which results in increased abundance of Triglycerides, in Kidney (PMID 32259528)
- Gallic Acid inhibits the reaction [[[Dietary Fats co-treated with Dust] affects triglyceride metabolic process] which results in increased abundance of Triglycerides], in Serum (PMID 34745924)
- gamma-sitosterol inhibits the reaction [[[Dietary Fats co-treated with Sucrose] affects triglyceride metabolic process] which results in increased abundance of Triglycerides], in Serum (PMID 39986364)
- [Glyburide co-treated with Dimethyl Fumarate] inhibits the reaction [[[Streptozocin co-treated with Dietary Fats] affects triglyceride metabolic process] which results in increased abundance of Triglycerides], in Plasma (PMID 36999408)
- [Glyburide co-treated with Dimethyl Fumarate] inhibits the reaction [[[Streptozocin co-treated with Dietary Fats] affects triglyceride metabolic process] which results in increased abundance of Triglycerides], in Liver (PMID 36999408)
- Glyburide inhibits the reaction [[[Dietary Sugars co-treated with Dietary Fats co-treated with Streptozocin] affects triglyceride metabolic process] which results in increased abundance of Triglycerides], in Plasma (PMID 36510688)
- Glyburide inhibits the reaction [[[Streptozocin co-treated with Dietary Fats] affects triglyceride metabolic process] which results in increased abundance of Triglycerides], in Plasma (PMID 36999408)
- Glyburide inhibits the reaction [[[Streptozocin co-treated with Dietary Fats] affects triglyceride metabolic process] which results in increased abundance of Triglycerides], in Liver (PMID 36999408)
- icariin inhibits the reaction [[Dietary Fats affects triglyceride metabolic process] which results in increased abundance of Triglycerides], in Serum (PMID 37888945)
- Jiangzhining extract inhibits the reaction [[Dietary Fats affects triglyceride metabolic process] which results in increased abundance of Triglycerides], in Plasma (PMID 33596472)
- Metformin inhibits the reaction [[[Dietary Fats co-treated with Sucrose] affects triglyceride metabolic process] which results in increased abundance of Triglycerides], in Serum (PMID 39746502, 39986364)
- Metformin inhibits the reaction [[[Dietary Fats co-treated with Sucrose] affects triglyceride metabolic process] which results in increased abundance of Triglycerides], in Liver (PMID 39746502)
- Metformin inhibits the reaction [[[Streptozocin co-treated with Dietary Fats] affects triglyceride metabolic process] which results in increased abundance of Triglycerides], in Plasma (PMID 36999408)
- Metformin inhibits the reaction [[[Streptozocin co-treated with Dietary Fats] affects triglyceride metabolic process] which results in increased abundance of Triglycerides], in Liver (PMID 36999408)
- Metformin inhibits the reaction [[[Streptozocin co-treated with Dietary Fats] affects triglyceride metabolic process] which results in increased abundance of Triglycerides], in Blood (PMID 33021114)
- nerolidol inhibits the reaction [[[Dietary Fats co-treated with Streptozocin] affects triglyceride metabolic process] which results in increased abundance of Triglycerides], in Serum (PMID 36169646)
- oligochitosan analog inhibits the reaction [[Dietary Fats results in increased triglyceride metabolic process] which results in increased abundance of Triglycerides], in Serum (PMID 39577827)
- oligochitosan analog inhibits the reaction [[Dietary Fats results in increased triglyceride metabolic process] which results in increased abundance of Triglycerides], in Adipose Tissue, White (PMID 39577827)
- oligochitosan inhibits the reaction [[Dietary Fats results in increased triglyceride metabolic process] which results in increased abundance of Triglycerides], in Adipose Tissue, White (PMID 39577827)
- oxymatrine inhibits the reaction [[[Dietary Fats co-treated with Sucrose] affects triglyceride metabolic process] which results in increased abundance of Triglycerides], in Serum (PMID 39746502)
- oxymatrine inhibits the reaction [[[Dietary Fats co-treated with Sucrose] affects triglyceride metabolic process] which results in increased abundance of Triglycerides], in Liver (PMID 39746502)
- Permethrin promotes the reaction [[Dietary Fats affects triglyceride metabolic process] which results in increased abundance of Triglycerides], in Plasma (PMID 34224971)
- Phosphocreatine inhibits the reaction [[Dietary Fats affects triglyceride metabolic process] which results in increased abundance of Triglycerides], in Serum (PMID 37648050)
- Quercetin inhibits the reaction [[[Streptozocin co-treated with Dietary Fats] affects triglyceride metabolic process] which results in increased abundance of Triglycerides], in Blood (PMID 33021114)
- SB 269970 promotes the reaction [[[Dietary Fats co-treated with Isoproterenol] affects triglyceride metabolic process] which results in increased abundance of Triglycerides], in Serum (PMID 32329363)
- [Sevoflurane co-treated with Dietary Fats] affects triglyceride metabolic process, in Plasma (PMID 35174938)
- [[Sevoflurane co-treated with Dietary Fats] affects triglyceride metabolic process] which results in increased abundance of Triglycerides, in Plasma (PMID 35174938)
- Simvastatin inhibits the reaction [[Dietary Fats affects triglyceride metabolic process] which results in increased abundance of Triglycerides], in Serum (PMID 33383043, 39536891)
- Simvastatin inhibits the reaction [[Dietary Fats affects triglyceride metabolic process] which results in increased abundance of Triglycerides], in Liver (PMID 33383043, 39536891)
- Simvastatin inhibits the reaction [[Dietary Fats affects triglyceride metabolic process] which results in increased abundance of Triglycerides], in Plasma (PMID 33596472)
- [Streptozocin co-treated with Dietary Fats] affects triglyceride metabolic process, in Liver (PMID 36999408)
- [Streptozocin co-treated with Dietary Fats] affects triglyceride metabolic process, in Serum (PMID 37054934)
- [Streptozocin co-treated with Dietary Fats] affects triglyceride metabolic process, in Plasma (PMID 36999408)
- [Streptozocin co-treated with Dietary Fats] affects triglyceride metabolic process, in Blood (PMID 33021114)
- [[Streptozocin co-treated with Dietary Fats] affects triglyceride metabolic process] which results in increased abundance of Triglycerides, in Liver (PMID 36999408)
- [[Streptozocin co-treated with Dietary Fats] affects triglyceride metabolic process] which results in increased abundance of Triglycerides, in Serum (PMID 37054934)
- [[Streptozocin co-treated with Dietary Fats] affects triglyceride metabolic process] which results in increased abundance of Triglycerides, in Plasma (PMID 36999408)
- [[Streptozocin co-treated with Dietary Fats] affects triglyceride metabolic process] which results in increased abundance of Triglycerides, in Blood (PMID 33021114)
- bisacurone inhibits the reaction [[[Dietary Sugars co-treated with Dietary Fats co-treated with Streptozocin] affects urate biosynthetic process] which results in increased abundance of Uric Acid], in Serum (PMID 36510688)
- [Dietary Sugars co-treated with Dietary Fats co-treated with Streptozocin] affects urate biosynthetic process, in Serum (PMID 36510688)
- [[Dietary Sugars co-treated with Dietary Fats co-treated with Streptozocin] affects urate biosynthetic process] which results in increased abundance of Uric Acid, in Serum (PMID 36510688)
- Glyburide inhibits the reaction [[[Dietary Sugars co-treated with Dietary Fats co-treated with Streptozocin] affects urate biosynthetic process] which results in increased abundance of Uric Acid], in Serum (PMID 36510688)
- [Dietary Carbohydrates co-treated with Dietary Fats] affects urate metabolic process, in Plasma (PMID 22535755)
- Dietary Fats affects urate metabolic process, in Plasma (PMID 39828067)
- [Dietary Fats affects urate metabolic process] which results in increased abundance of Uric Acid, in Plasma (PMID 39828067)
- Dietary Fats results in decreased urate metabolic process, in Plasma (PMID 27551045)
- [Dietary Fats results in decreased urate metabolic process] which results in increased abundance of Urea, in Plasma (PMID 27551045)
- Metformin inhibits the reaction [Dietary Fats results in decreased urate metabolic process], in Plasma (PMID 27551045)
- Metformin inhibits the reaction [[Dietary Fats results in decreased urate metabolic process] which results in increased abundance of Urea], in Plasma (PMID 27551045)
- Quercetin affects the reaction [[Dietary Carbohydrates co-treated with Dietary Fats] affects urate metabolic process], in Plasma (PMID 22535755)
- [Dichlorodiphenyl Dichloroethylene co-treated with Dietary Fats] results in increased urate transport, in Plasma (PMID 28572628)
- [[Dichlorodiphenyl Dichloroethylene co-treated with Dietary Fats] results in increased urate transport] which results in increased abundance of Uric Acid, in Plasma (PMID 28572628)
- allyl isothiocyanate inhibits the reaction [Dietary Fats results in increased urea cycle], in Serum (PMID 30927557)
- allyl isothiocyanate inhibits the reaction [Streptozocin promotes the reaction [Dietary Fats results in increased urea cycle]], in Serum (PMID 30927557)
- [Dietary Fats co-treated with Streptozocin] results in increased urea cycle, in Serum (PMID 29614383)
- Dietary Fats results in increased urea cycle, in Serum (PMID 30927557)
- Metformin inhibits the reaction [[Dietary Fats co-treated with Streptozocin] results in increased urea cycle], in Serum (PMID 29614383)
- Plant Extracts inhibits the reaction [[Dietary Fats co-treated with Streptozocin] results in increased urea cycle], in Serum (PMID 29614383)
- Streptozocin promotes the reaction [Dietary Fats results in increased urea cycle], in Serum (PMID 30927557)
- bisacurone inhibits the reaction [[[Dietary Sugars co-treated with Dietary Fats co-treated with Streptozocin] affects urea metabolic process] which results in increased abundance of Urea], in Serum (PMID 36510688)
- dapagliflozin inhibits the reaction [[[Dietary Fats co-treated with Streptozocin] affects urea metabolic process] which results in increased abundance of Urea], in Serum (PMID 34391751)
- Dietary Fats affects urea metabolic process, in Serum (PMID 29441829)
- [Dietary Fats affects urea metabolic process] which results in increased abundance of Urea, in Serum (PMID 29441829)
- [Dietary Fats co-treated with Streptozocin] affects urea metabolic process, in Serum (PMID 34391751)
- [[Dietary Fats co-treated with Streptozocin] affects urea metabolic process] which results in increased abundance of Urea, in Serum (PMID 34391751)
- [Dietary Sugars co-treated with Dietary Fats co-treated with Streptozocin] affects urea metabolic process, in Serum (PMID 36510688)
- [[Dietary Sugars co-treated with Dietary Fats co-treated with Streptozocin] affects urea metabolic process] which results in increased abundance of Urea, in Serum (PMID 36510688)
- Glyburide inhibits the reaction [[[Dietary Sugars co-treated with Dietary Fats co-treated with Streptozocin] affects urea metabolic process] which results in increased abundance of Urea], in Serum (PMID 36510688)
- hesperetin inhibits the reaction [[[Streptozocin co-treated with Dietary Fats] affects urea metabolic process] which results in increased abundance of Urea], in Serum (PMID 34922902)
- Plant Extracts inhibits the reaction [[[Streptozocin co-treated with Dietary Fats] affects urea metabolic process] which results in increased abundance of Urea], in Serum (PMID 34922902)
- Quercetin inhibits the reaction [[[Streptozocin co-treated with Dietary Fats] affects urea metabolic process] which results in increased abundance of Urea], in Serum (PMID 34922902)
- Rosiglitazone inhibits the reaction [[Dietary Fats affects urea metabolic process] which results in increased abundance of Urea], in Serum (PMID 29441829)
- Rosiglitazone inhibits the reaction [[[Streptozocin co-treated with Dietary Fats] affects urea metabolic process] which results in increased abundance of Urea], in Serum (PMID 29441829)
- [Streptozocin co-treated with Dietary Fats] affects urea metabolic process, in Serum (PMID 29441829, 34922902)
- [[Streptozocin co-treated with Dietary Fats] affects urea metabolic process] which results in increased abundance of Urea, in Serum (PMID 29441829, 34922902)
- [Dietary Fats co-treated with Dietary Carbohydrates] inhibits the reaction [Norepinephrine results in increased vasoconstriction], in Aorta, Thoracic (PMID 22535755)
- Quercetin inhibits the reaction [[Dietary Fats co-treated with Dietary Carbohydrates] inhibits the reaction [Norepinephrine results in increased vasoconstriction]], in Aorta, Thoracic (PMID 22535755)
- cobaltiprotoporphyrin inhibits the reaction [Dietary Fats inhibits the reaction [Acetylcholine results in increased vasodilation]], in Aorta (PMID 25959017)
- [Dietary Fats co-treated with Dietary Carbohydrates] inhibits the reaction [Acetylcholine results in increased vasodilation], in Aorta, Thoracic (PMID 22535755)
- [Dietary Fats co-treated with Dietary Carbohydrates] inhibits the reaction [Nitroprusside results in increased vasodilation], in Aorta, Thoracic (PMID 22535755)
- Dietary Fats inhibits the reaction [Acetylcholine results in increased vasodilation], in Aorta (PMID 25959017)
- Quercetin inhibits the reaction [[Dietary Fats co-treated with Dietary Carbohydrates] inhibits the reaction [Acetylcholine results in increased vasodilation]], in Aorta, Thoracic (PMID 22535755)
- Quercetin promotes the reaction [[Dietary Fats co-treated with Dietary Carbohydrates] inhibits the reaction [Nitroprusside results in increased vasodilation]], in Aorta, Thoracic (PMID 22535755)
- tin protoporphyrin IX inhibits the reaction [cobaltiprotoporphyrin inhibits the reaction [Dietary Fats inhibits the reaction [Acetylcholine results in increased vasodilation]]], in Aorta (PMID 25959017)
- bisphenol A diglycidyl ether inhibits the reaction [caryophyllene inhibits the reaction [[Dietary Fats co-treated with Fructose] results in increased white fat cell proliferation]], in Adipose Tissue, White (PMID 30343038)
- caryophyllene inhibits the reaction [[Dietary Fats co-treated with Fructose] results in increased white fat cell proliferation], in Adipose Tissue, White (PMID 30343038)
- [Dietary Fats co-treated with Fructose] results in increased white fat cell proliferation, in Adipose Tissue, White (PMID 30343038)
- Dietary Fats results in increased white fat cell proliferation, in Epididymis, Adipose Tissue, White (PMID 39577827)
- Dietary Fats results in increased white fat cell proliferation, in Mesentery, Adipose Tissue, White (PMID 39577827)
- [Dietary Fats results in increased white fat cell proliferation] which results in decreased expression of PPARGC1A protein, in Epididymis, Adipose Tissue, White (PMID 39577827)
- [Dietary Fats results in increased white fat cell proliferation] which results in decreased expression of SIRT1 protein, in Epididymis, Adipose Tissue, White (PMID 39577827)
- [Dietary Fats results in increased white fat cell proliferation] which results in decreased expression of UCP1 protein, in Epididymis, Adipose Tissue, White (PMID 39577827)
- epigallocatechin gallate analog inhibits the reaction [Dietary Fats results in increased white fat cell proliferation], in Epididymis, Adipose Tissue, White (PMID 39577827)
- epigallocatechin gallate analog inhibits the reaction [Dietary Fats results in increased white fat cell proliferation], in Mesentery, Adipose Tissue, White (PMID 39577827)
- epigallocatechin gallate analog inhibits the reaction [[Dietary Fats results in increased white fat cell proliferation] which results in decreased expression of PPARGC1A protein], in Epididymis, Adipose Tissue, White (PMID 39577827)
- epigallocatechin gallate analog inhibits the reaction [[Dietary Fats results in increased white fat cell proliferation] which results in decreased expression of SIRT1 protein], in Epididymis, Adipose Tissue, White (PMID 39577827)
- iodopravadoline inhibits the reaction [caryophyllene inhibits the reaction [[Dietary Fats co-treated with Fructose] results in increased white fat cell proliferation]], in Adipose Tissue, White (PMID 30343038)
- oligochitosan analog inhibits the reaction [Dietary Fats results in increased white fat cell proliferation], in Epididymis, Adipose Tissue, White (PMID 39577827)
